MFAP3 (Homo sapiens): relations recorded in Comparative Toxicogenomics Database
This database curates links between chemicals and genes. Its gene-to-gene pairs are inferred by rule, often only because both genes are linked to the same chemical, so the cited papers may not show a direct effect.

MFAP3 is affected by CGP 52608 [PMID 28238834]; Lactic Acid [PMID 30851411]; Resveratrol [PMID 23557933]; aflatoxin B1 [PMID 27153756]; all-trans-retinoic acid [PMID 15498508]; cadmium atom [PMID 35301059]; dicrotophos [PMID 28302478]; doxorubicin [PMID 29803840]; methylisothiazolinone [PMID 31629900]; sunitinib [PMID 31533062]; tamibarotene [PMID 15498508]; temozolomide [PMID 31758290]; urethane [PMID 28818685]; valproic acid [PMID 23179753, 25979313].
MFAP3 is in a complex with RORA.